MNXR168488: reaction in the MetaNetX namespace

Reaction: eicosanoyl-CoA (MNXM1103962) + 2 malonyl-CoA (MNXM1106093) + 2 H(+) (MNXM1) = 2 CO2 (MNXM13) + 4-hydroxy-6-nonadecylpyran-2-one (MNXM146969) + 3 CoA (MNXM727276)
Mass and charge balanced.
EC numbers: 2.3.1

The same reaction in each source database:
- Rhea 44264: eicosanoyl-CoA + 2 malonyl-CoA + 2 H(+) = 4-hydroxy-6-nonadecylpyran-2-one + 2 CO2 + 3 CoA
- SABIO-RK 15610: 2 Malonyl-CoA + Eicosanoyl-CoA = 3 Coenzyme A + 2 CO2 + Arachidoyl triketide pyrone
